MNXR116942: RXN-11438.c

Reaction: (Z)-1-(L-cysteinylglycin-S-yl)-N-hydroxy-omega-(methylsulfanyl)butan-1-imine + H2O = Ser-Gly + 4-Methylthiobutylthiohydroximate
Mass and charge balanced.
EC numbers: 4.4.1.M2

The same reaction in each source database:
- MetaCyc RXN-11438: (Z)-1-(L-cysteinylglycin-S-yl)-N-hydroxy-omega-(methylsulfanyl)butan-1-imine + H2O => (Z)-omega-(methylsulfanyl)butyl-thiohydroximate + L-seryl-glycine
- ModelSEED rxn21827 (RXN-11438.c): H2O + 4-methylthiobutylhydroximoyl-cysteinylglycine = H+ + L-Serylglycine + 4-Methylthiobutylthiohydroximate
